MNXR177849: arachidoyl-[acyl-carrier protein] reductase

Reaction: eicosanoyl-CoA + ACP = CoA + O-(S-eicosanoylpantetheine-4'-phosphoryl)-L-serine residue
Not balanced or not checked.
Compounds:
- eicosanoyl-CoA (MNXM1103962; chebi:57380), C41H70N7O17P3S, charge -4, SMILES CCCCCCCCCCCCCCCCCCCC(=O)SCCNC(=O)CCNC(=O)[C@H](O)C(C)(C)COP(=O)([O-])OP(=O)([O-])OC[C@H]1O[C@@H](N2C=NC3=C2N=CN=C3N)[C@H](O)[C@@H]1OP(=O)([O-])[O-]
- ACP (MNXM740696; seedM:cpd11493)
- CoA (MNXM727276; chebi:57287), C21H32N7O16P3S, charge -4, SMILES CC(C)(COP(=O)([O-])OP(=O)([O-])OC[C@H]1O[C@@H](N2C=NC3=C2N=CN=C3N)[C@H](O)[C@@H]1OP(=O)([O-])[O-])[C@@H](O)C(=O)NCCC(=O)NCCS
- O-(S-eicosanoylpantetheine-4'-phosphoryl)-L-serine residue (MNXM8318; chebi:87848), C34H63N3O9PS*2, charge -1, SMILES [*]N[C@@H](COP(=O)([O-])OCC(C)(C)[C@@H](O)C(=O)NCCC(=O)NCCSC(=O)CCCCCCCCCCCCCCCCCCC)C([*])=O
EC numbers: 2.3.1.-

The same reaction in each source database:
- ModelSEED rxn26679 (arachidoyl-[acyl-carrier protein] reductase; RXN1G-574.c): CoA + Arachidoyl-ACPs = Icosanoyl-CoA + ACP
